SCEI (SGD:S000007279)
Organism: Saccharomyces cerevisiae S288C
Type: Gene Ontology causal activity model

Annotated activities:
- SCEI has endonuclease activity [direct assay: PMID 8335007]
- SCEI acts in intron homing [author statement supported by traceable reference: PMID 10357855]
Other statements:
- SCEI (located in mitochondrion) [author statement supported by traceable reference: PMID 10357855]